Tryptophan synthesis

A scenario is the conversion of a defined substrate into a defined product. Each reaction list is pooled over the scenarios named above it and their alternative paths, so a single conversion may use only some of its reactions.

Scenario: Chorismate to Tryptophan (4 paths)
  NH3 + Chorismate => H2O + Pyruvate + H+ + Anthranilate (EC 4.1.3.27)
  Anthranilate + PRPP => PPi + N-5-phosphoribosyl-anthranilate (EC 2.4.2.18)
  N-5-phosphoribosyl-anthranilate <=> 1-(2-carboxyphenylamino)-1-deoxyribulose 5-phosphate (EC 5.3.1.24)
  H+ + 1-(2-carboxyphenylamino)-1-deoxyribulose 5-phosphate => H2O + CO2 + Indoleglycerol phosphate (EC 4.1.1.48)
  Indoleglycerol phosphate <=> Glyceraldehyde3-phosphate + indol (EC 4.1.2.8, 4.2.1.20)
  L-Serine + indol => H2O + L-Tryptophan (EC 4.2.1.122, 4.2.1.20)
  L-Serine + Indoleglycerol phosphate <=> H2O + L-Tryptophan + Glyceraldehyde3-phosphate (EC 4.2.1.20)
  L-Glutamine + Chorismate => Pyruvate + L-Glutamate + H+ + Anthranilate (EC 4.1.3.27)
  L-Glutamine + Chorismate <=> L-Glutamate + ADC (EC 2.6.1.85)
  phosphoribosylformiminoaicar-phosphate <=> phosphoribulosylformimino-AICAR-phosphate (EC 5.3.1.16)